Reaction: Periplasmic lipopolysaccharide group O:48 with a long O antigen polysaccharide [side 1] = Periplasmic lipopolysaccharide group O:48 with a long O antigen polysaccharide [side 2]
Mass and charge balanced. Transport between compartments.

The same reaction in each source database:
- BiGG: Periplasmic lipopolysaccharide group O:48 with a long O antigen polysaccharide [model boundary] = Periplasmic lipopolysaccharide group O:48 with a long O antigen polysaccharide [extracellular]
- BiGG: Periplasmic lipopolysaccharide group O:48 with a long O antigen polysaccharide [extracellular] = Periplasmic lipopolysaccharide group O:48 with a long O antigen polysaccharide [periplasm]

Names: Lipopolysaccharide with a long O-antigenconsisting of 15 repeat unitsgroup O:48 export; Lipopolysaccharide with long O-antigen consisting of 25 repeat units group O:48 lpt translocase via ATP binding cassette

Source identifiers: BiGG EX_LPS48__L_e, BiGG LPS48TL
MetaNetX MNXR156533
